Organism: Homo sapiens

Regulation collected from pathway and interaction resources:
BMI1 (Polycomb complex protein BMI-1) activates [this gene product] [BioGRID, DOMINO, HINT, HPRD, HuRI, InnateDB, IntAct, Lit-BM-17, SPIKE; PMID 12589020, 17157253, 25843776, 16710298, 15386022, 15563468, 16359901, 16714294, 18650381, 20543829, 21772249, 22902369, 25355358, 26151332, 26496610, 28073915, 31093962, 33961781, 34155404, 34316702, 38528151, 12183370, 24457600, 22493164, 32296183, 16751658, 19636380, 20601937, 21676867, 22325352, 26468281, 27647897, 27705803, 20068231]
BCOR (BCL-6 corepressor) activates [this gene product] [HINT, InnateDB, SIGNOR; PMID 16943429, 26496610, 24457600, 17296600]
AUTS2 (Autism susceptibility gene 2 protein) acts on [this gene product] [HINT, IntAct, REACH; PMID 25519132, 34637754, 31301850]
KDM2B (Lysine-specific demethylase 2B) activates [this gene product] [InnateDB, SIGNOR; PMID 24457600, 17296600]
BIRC6+RPS27A complex activates [this gene product] [SIGNOR; PMID 34199813]
BIRC6+UBA52 complex activates [this gene product] [SIGNOR; PMID 34199813]
BIRC6+UBB complex activates [this gene product] [SIGNOR; PMID 34199813]
BIRC6+UBC complex activates [this gene product] [SIGNOR; PMID 34199813]
RPS27A+UBE2A complex activates [this gene product] [SIGNOR; PMID 34199813]
RPS27A+UBE2B complex activates [this gene product] [SIGNOR; PMID 34199813]
RPS27A+UBE2C complex activates [this gene product] [SIGNOR; PMID 34199813]
RPS27A+UBE2D1 complex activates [this gene product] [SIGNOR; PMID 34199813]
RPS27A+UBE2D2 complex activates [this gene product] [SIGNOR; PMID 34199813]
RPS27A+UBE2D3 complex activates [this gene product] [SIGNOR; PMID 34199813]
RPS27A+UBE2D4 complex activates [this gene product] [SIGNOR; PMID 34199813]
RPS27A+UBE2E1 complex activates [this gene product] [SIGNOR; PMID 34199813]
RPS27A+UBE2E2 complex activates [this gene product] [SIGNOR; PMID 34199813]
RPS27A+UBE2E3 complex activates [this gene product] [SIGNOR; PMID 34199813]
RPS27A+UBE2G1 complex activates [this gene product] [SIGNOR; PMID 34199813]
RPS27A+UBE2G2 complex activates [this gene product] [SIGNOR; PMID 34199813]
RPS27A+UBE2H complex activates [this gene product] [SIGNOR; PMID 34199813]
RPS27A+UBE2I complex activates [this gene product] [SIGNOR; PMID 34199813]
RPS27A+UBE2J1 complex activates [this gene product] [SIGNOR; PMID 34199813]
RPS27A+UBE2J2 complex activates [this gene product] [SIGNOR; PMID 34199813]
RPS27A+UBE2K complex activates [this gene product] [SIGNOR; PMID 34199813]
RPS27A+UBE2L3 complex activates [this gene product] [SIGNOR; PMID 34199813]
RPS27A+UBE2L5 complex activates [this gene product] [SIGNOR; PMID 34199813]
RPS27A+UBE2L6 complex activates [this gene product] [SIGNOR; PMID 34199813]
RPS27A+UBE2M complex activates [this gene product] [SIGNOR; PMID 34199813]
RPS27A+UBE2N complex activates [this gene product] [SIGNOR; PMID 34199813]
RPS27A+UBE2NL complex activates [this gene product] [SIGNOR; PMID 34199813]
RPS27A+UBE2Q1 complex activates [this gene product] [SIGNOR; PMID 34199813]
RPS27A+UBE2Q2 complex activates [this gene product] [SIGNOR; PMID 34199813]
RPS27A+UBE2R2 complex activates [this gene product] [SIGNOR; PMID 34199813]
RPS27A+UBE2S complex activates [this gene product] [SIGNOR; PMID 34199813]
RPS27A+UBE2T complex activates [this gene product] [SIGNOR; PMID 34199813]
RPS27A+UBE2U complex activates [this gene product] [SIGNOR; PMID 34199813]
RPS27A+UBE2V1 complex activates [this gene product] [SIGNOR; PMID 34199813]
RPS27A+UBE2V2 complex activates [this gene product] [SIGNOR; PMID 34199813]
RPS27A+UBE2W complex activates [this gene product] [SIGNOR; PMID 34199813]
RPS27A+UBE2Z complex activates [this gene product] [SIGNOR; PMID 34199813]
UBA52+UBE2A complex activates [this gene product] [SIGNOR; PMID 34199813]
UBA52+UBE2B complex activates [this gene product] [SIGNOR; PMID 34199813]
UBA52+UBE2C complex activates [this gene product] [SIGNOR; PMID 34199813]
UBA52+UBE2D1 complex activates [this gene product] [SIGNOR; PMID 34199813]
UBA52+UBE2D2 complex activates [this gene product] [SIGNOR; PMID 34199813]
UBA52+UBE2D3 complex activates [this gene product] [SIGNOR; PMID 34199813]
UBA52+UBE2D4 complex activates [this gene product] [SIGNOR; PMID 34199813]
UBA52+UBE2E1 complex activates [this gene product] [SIGNOR; PMID 34199813]
UBA52+UBE2E2 complex activates [this gene product] [SIGNOR; PMID 34199813]
UBA52+UBE2E3 complex activates [this gene product] [SIGNOR; PMID 34199813]
UBA52+UBE2G1 complex activates [this gene product] [SIGNOR; PMID 34199813]
UBA52+UBE2G2 complex activates [this gene product] [SIGNOR; PMID 34199813]
UBA52+UBE2H complex activates [this gene product] [SIGNOR; PMID 34199813]
UBA52+UBE2I complex activates [this gene product] [SIGNOR; PMID 34199813]
UBA52+UBE2J1 complex activates [this gene product] [SIGNOR; PMID 34199813]
UBA52+UBE2J2 complex activates [this gene product] [SIGNOR; PMID 34199813]
UBA52+UBE2K complex activates [this gene product] [SIGNOR; PMID 34199813]
UBA52+UBE2L3 complex activates [this gene product] [SIGNOR; PMID 34199813]
UBA52+UBE2L5 complex activates [this gene product] [SIGNOR; PMID 34199813]
UBA52+UBE2L6 complex activates [this gene product] [SIGNOR; PMID 34199813]
UBA52+UBE2M complex activates [this gene product] [SIGNOR; PMID 34199813]
UBA52+UBE2N complex activates [this gene product] [SIGNOR; PMID 34199813]
UBA52+UBE2NL complex activates [this gene product] [SIGNOR; PMID 34199813]
UBA52+UBE2Q1 complex activates [this gene product] [SIGNOR; PMID 34199813]
UBA52+UBE2Q2 complex activates [this gene product] [SIGNOR; PMID 34199813]
UBA52+UBE2R2 complex activates [this gene product] [SIGNOR; PMID 34199813]
UBA52+UBE2S complex activates [this gene product] [SIGNOR; PMID 34199813]
UBA52+UBE2T complex activates [this gene product] [SIGNOR; PMID 34199813]
UBA52+UBE2U complex activates [this gene product] [SIGNOR; PMID 34199813]
UBA52+UBE2V1 complex activates [this gene product] [SIGNOR; PMID 34199813]
UBA52+UBE2V2 complex activates [this gene product] [SIGNOR; PMID 34199813]
UBA52+UBE2W complex activates [this gene product] [SIGNOR; PMID 34199813]
UBA52+UBE2Z complex activates [this gene product] [SIGNOR; PMID 34199813]
UBAP2L (Ubiquitin-associated protein 2-like) activates [this gene product] [SIGNOR; PMID 25185265]
UBB+UBE2A complex activates [this gene product] [SIGNOR; PMID 34199813]
UBB+UBE2B complex activates [this gene product] [SIGNOR; PMID 34199813]
UBB+UBE2C complex activates [this gene product] [SIGNOR; PMID 34199813]
UBB+UBE2D1 complex activates [this gene product] [SIGNOR; PMID 34199813]
UBB+UBE2D2 complex activates [this gene product] [SIGNOR; PMID 34199813]
UBB+UBE2D3 complex activates [this gene product] [SIGNOR; PMID 34199813]
UBB+UBE2D4 complex activates [this gene product] [SIGNOR; PMID 34199813]
UBB+UBE2E1 complex activates [this gene product] [SIGNOR; PMID 34199813]
UBB+UBE2E2 complex activates [this gene product] [SIGNOR; PMID 34199813]
UBB+UBE2E3 complex activates [this gene product] [SIGNOR; PMID 34199813]
UBB+UBE2G1 complex activates [this gene product] [SIGNOR; PMID 34199813]
UBB+UBE2G2 complex activates [this gene product] [SIGNOR; PMID 34199813]
UBB+UBE2H complex activates [this gene product] [SIGNOR; PMID 34199813]
UBB+UBE2I complex activates [this gene product] [SIGNOR; PMID 34199813]
UBB+UBE2J1 complex activates [this gene product] [SIGNOR; PMID 34199813]
UBB+UBE2J2 complex activates [this gene product] [SIGNOR; PMID 34199813]
UBB+UBE2K complex activates [this gene product] [SIGNOR; PMID 34199813]
UBB+UBE2L3 complex activates [this gene product] [SIGNOR; PMID 34199813]
UBB+UBE2L5 complex activates [this gene product] [SIGNOR; PMID 34199813]
UBB+UBE2L6 complex activates [this gene product] [SIGNOR; PMID 34199813]
UBB+UBE2M complex activates [this gene product] [SIGNOR; PMID 34199813]
UBB+UBE2N complex activates [this gene product] [SIGNOR; PMID 34199813]
UBB+UBE2NL complex activates [this gene product] [SIGNOR; PMID 34199813]
UBB+UBE2Q1 complex activates [this gene product] [SIGNOR; PMID 34199813]
UBB+UBE2Q2 complex activates [this gene product] [SIGNOR; PMID 34199813]
UBB+UBE2R2 complex activates [this gene product] [SIGNOR; PMID 34199813]
UBB+UBE2S complex activates [this gene product] [SIGNOR; PMID 34199813]
UBB+UBE2T complex activates [this gene product] [SIGNOR; PMID 34199813]
UBB+UBE2U complex activates [this gene product] [SIGNOR; PMID 34199813]
UBB+UBE2V1 complex activates [this gene product] [SIGNOR; PMID 34199813]
UBB+UBE2V2 complex activates [this gene product] [SIGNOR; PMID 34199813]
UBB+UBE2W complex activates [this gene product] [SIGNOR; PMID 34199813]
UBB+UBE2Z complex activates [this gene product] [SIGNOR; PMID 34199813]
UBC+UBE2A complex activates [this gene product] [SIGNOR; PMID 34199813]
UBC+UBE2B complex activates [this gene product] [SIGNOR; PMID 34199813]
UBC+UBE2C complex activates [this gene product] [SIGNOR; PMID 34199813]
UBC+UBE2D1 complex activates [this gene product] [SIGNOR; PMID 34199813]
UBC+UBE2D2 complex activates [this gene product] [SIGNOR; PMID 34199813]
UBC+UBE2D3 complex activates [this gene product] [SIGNOR; PMID 34199813]
UBC+UBE2D4 complex activates [this gene product] [SIGNOR; PMID 34199813]
UBC+UBE2E1 complex activates [this gene product] [SIGNOR; PMID 34199813]
UBC+UBE2E2 complex activates [this gene product] [SIGNOR; PMID 34199813]
UBC+UBE2E3 complex activates [this gene product] [SIGNOR; PMID 34199813]
UBC+UBE2G1 complex activates [this gene product] [SIGNOR; PMID 34199813]
UBC+UBE2G2 complex activates [this gene product] [SIGNOR; PMID 34199813]
UBC+UBE2H complex activates [this gene product] [SIGNOR; PMID 34199813]
UBC+UBE2I complex activates [this gene product] [SIGNOR; PMID 34199813]
UBC+UBE2J1 complex activates [this gene product] [SIGNOR; PMID 34199813]
UBC+UBE2J2 complex activates [this gene product] [SIGNOR; PMID 34199813]
UBC+UBE2K complex activates [this gene product] [SIGNOR; PMID 34199813]
UBC+UBE2L3 complex activates [this gene product] [SIGNOR; PMID 34199813]
UBC+UBE2L5 complex activates [this gene product] [SIGNOR; PMID 34199813]
UBC+UBE2L6 complex activates [this gene product] [SIGNOR; PMID 34199813]
UBC+UBE2M complex activates [this gene product] [SIGNOR; PMID 34199813]
UBC+UBE2N complex activates [this gene product] [SIGNOR; PMID 34199813]
UBC+UBE2NL complex activates [this gene product] [SIGNOR; PMID 34199813]
UBC+UBE2Q1 complex activates [this gene product] [SIGNOR; PMID 34199813]
UBC+UBE2Q2 complex activates [this gene product] [SIGNOR; PMID 34199813]
UBC+UBE2R2 complex activates [this gene product] [SIGNOR; PMID 34199813]
UBC+UBE2S complex activates [this gene product] [SIGNOR; PMID 34199813]
UBC+UBE2T complex activates [this gene product] [SIGNOR; PMID 34199813]
UBC+UBE2U complex activates [this gene product] [SIGNOR; PMID 34199813]
UBC+UBE2V1 complex activates [this gene product] [SIGNOR; PMID 34199813]
UBC+UBE2V2 complex activates [this gene product] [SIGNOR; PMID 34199813]
UBC+UBE2W complex activates [this gene product] [SIGNOR; PMID 34199813]
UBC+UBE2Z complex activates [this gene product] [SIGNOR; PMID 34199813]
E2F1 (Transcription factor E2F1) induces transcription of [this gene product] [HOCOMOCO, TRRUST, DoRothEA confidence C; PMID 17873902]
E2F4 (Transcription factor E2F4) regulates transcription of [this gene product] [HOCOMOCO, HTRIdb, JASPAR, PAZAR, DoRothEA confidence C; PMID 17531812]
hsa-miR-181a-5p targets the mRNA of [this gene product] [miRTarBase; PMID 21840484]
hsa-miR-181b-5p targets the mRNA of [this gene product] [miRTarBase; PMID 21840484]
hsa-miR-200b-3p targets the mRNA of [this gene product] [miRTarBase; PMID 21840484]
hsa-miR-200c targets the mRNA of [this gene product] [miRTarBase; PMID 21840484]
HOTAIRM1 acts on [this gene product] [lncrnadb; PMID 21874018]
NEAT1 acts on [this gene product] [lncrnadb; PMID 21874018]
Rian acts on [this gene product] [lncrnadb; PMID 21874018]
SNHG3 acts on [this gene product] [lncrnadb; PMID 21874018]
Binding partners, no direction known: ABCB1 [HPRD, Lit-BM-17, SPIKE; PMID 17088979, 17145710]; CBX2 [DIP, HINT, InnateDB, Lit-BM-17; PMID 18927235, 26496610, 31093962, 24457600, 21282530, 27705803]; CBX4 [DIP, HINT, HPRD, InnateDB, IntAct, Lit-BM-17, SPIKE; PMID 18927235, 15563468, 26496610, 16169070, 24457600, 21282530, 27705803]; CBX6 [DIP, HINT, InnateDB, IntAct, Lit-BM-17; PMID 18927235, 21282530, 33961781, 24457600, 27705803]; CBX7 [BioGRID, DIP, HINT, InnateDB, IntAct, Lit-BM-17; PMID 19791798, 18927235, 20696397, 23523425, 21282530, 33961781, 24457600, 19636380, 26186194, 27705803]; CBX8 [DIP, HINT, InnateDB, IntAct, Lit-BM-17, SPIKE; PMID 18927235, 19636380, 21282530, 26496610, 24457600, 17332741, 22325352, 27705803]; CSNK2A1 [HINT, InnateDB, IntAct; PMID 21282530, 25519132, 32707033, 33961781, 35271311, 24457600]; CSNK2B [HINT, InnateDB, IntAct; PMID 21282530, 33961781, 35271311, 24457600]; EED [HINT, InnateDB; PMID 23238014, 24457600]; L3MBTL2 [HINT, InnateDB; PMID 21596310, 33961781, 24457600]; PCGF1 [HINT, HuRI, InnateDB, IntAct, Lit-BM-17; PMID 16943429, 18460542, 26151332, 26496610, 27505670, 33961781, 24457600, 22493164, 32296183, 22325352, 26687479, 27705803]; PCGF2 [BioGRID, HINT, HPRD, HuRI, InnateDB, IntAct, Lit-BM-17; PMID 22844243, 12183370, 17936708, 19636380, 26151332, 31093962, 33961781, 24457600, 22493164, 32296183, 20601937, 22325352, 27705803]; PCGF3 [HINT, HuRI, InnateDB, IntAct, Lit-BM-17; PMID 26151332, 24457600, 22493164, 22325352, 27705803]; PCGF5 [HINT, InnateDB, IntAct, Lit-BM-17; PMID 25519132, 26151332, 33961781, 24457600, 22493164, 26186194, 27705803]; PCGF6 [HINT, HPRD, InnateDB, IntAct, Lit-BM-17; PMID 12167161, 21596310, 26151332, 26496610, 33961781, 12183370, 24457600, 22493164, 22325352, 27705803]; PHB2 [InnateDB, Lit-BM-17; PMID 24457600, 18629613]; PHC1 [HINT, HPRD; PMID 18650381, 26496610, 33961781, 12183370]; RING1 [HINT, HPRD, InnateDB, IntAct; PMID 15386022, 16359901, 16943429, 21596310, 26496610, 35271311, 12183370, 24457600]; [this gene product] [BioGRID, HINT, Lit-BM-17; PMID 18616292, 22910419, 18650381, 20351251, 20696397, 28073915]; RYBP [DIP, HINT, HPRD, HuRI, InnateDB, IntAct; PMID 20696397, 16943429, 26496610, 33961781, 34316702, 10369680, 17070805, 24457600, 32296183]; TFCP2 [HPRD, Lit-BM-17, SPIKE; PMID 11865070, 18629613, 16713569]; UBE2D1 [HINT, HuRI, IntAct, Lit-BM-17; PMID 11513855, 19549727, 32296183]; UBE2D2 [HINT, HuRI, IntAct, Lit-BM-17; PMID 11513855, 22902369, 29643511, 19549727, 32296183]; UBE2D3 [HINT, HuRI, IntAct, Lit-BM-17; PMID 16714294, 16943429, 18460542, 21676867, 21772249, 24457600, 24614341, 24980959, 25355358, 25519132, 26151332, 31093962, 34321665, 19549727, 32296183]; UBE2D4 [HuRI, IntAct; PMID 19549727, 32296183]; UBE2E2 [HuRI, IntAct; PMID 19549727, 32296183]; UBE2E3 [HuRI, IntAct; PMID 19549727, 32296183]; UBE2K [HINT, Lit-BM-17; PMID 11513855]; USP7 [HINT, InnateDB, IntAct; PMID 20601937, 20800574, 26496610, 24457600]; YAF2 [DIP, HINT, HuRI, InnateDB; PMID 20696397, 26496610, 33961781, 24457600]

Intercellular roles and location: intracellular

Target: RNF2
Identifier: Q99496
Protein name: E3 ubiquitin-protein ligase RING2